iJR904: Cysteine Metabolism
Organism: Escherichia coli str. K-12 substr. MG1655
8 reactions and 10 genes.

1. Sulfate adenyltransferase (SADT2), EC 2.7.7.4
   ATP + GTP + H2O + Sulfate => Adenosine 5'-phosphosulfate + GDP + Phosphate + Diphosphate  (cytosol)
   Genes: cysN and cysD

2. Adenylyl-sulfate kinase (ADSK), EC 2.7.1.25
   Adenosine 5'-phosphosulfate + ATP => ADP + H+ + 3'-Phosphoadenylyl sulfate  (cytosol)
   Genes: cysC

3. Phosphoadenylyl-sulfate reductase (thioredoxin) (PAPSR), EC 1.8.4.8
   3'-Phosphoadenylyl sulfate + Reduced thioredoxin => 2 H+ + Adenosine 3',5'-bisphosphate + Sulfite + Oxidized thioredoxin  (cytosol)
   Genes: cysH

4. 3',5'-bisphosphate nucleotidase (BPNT), EC 3.1.3.7, 3.1.3.97
   H2O + Adenosine 3',5'-bisphosphate => AMP + Phosphate  (cytosol)

5. Sulfite reductase (NADPH2) (SULR), EC 1.8.1.2
   5 H+ + 3 NADPH + Sulfite <=> 3 H2O + Hydrogen sulfide + 3 NADP+  (cytosol)
   Genes: cysJ and cysI

6. Cysteine synthase (CYSS), EC 2.5.1.47, 2.5.1.65
   O-Acetyl-L-serine + Hydrogen sulfide => Acetate + L-Cysteine + H+  (cytosol)
   Genes: cysK or cysM

7. Cysteine Desulfhydrase (CYSDS), EC 4.4.1.28, 4.4.1.8, 4.4.1.1
   L-Cysteine + H2O => Hydrogen sulfide + Ammonium + Pyruvate  (cytosol)
   Genes: tnaA

8. Serine O-acetyltransferase (SERAT), EC 2.3.1.30
   Acetyl-CoA + L-Serine <=> O-Acetyl-L-serine + CoA  (cytosol)
   Genes: cysE

Genes: cysC, tnaA, cysK, cysM, cysH, cysJ, cysI, cysN, cysD, cysE